Regulog: VSAL_I1306 - Vibrionales
Species: Vibrionales
Database: RegPrecise 3
Regulator family: GntR/MocR
Regulator type: Transcription factor
Genomes: Vibrio angustum S14 (2 genes); Vibrio salmonicida LFI1238 (4 genes)
Most common sites: ATTGACATATGTCAAT, AATGACATAACTCAAT, ATTGAGTTATGTCATT, ATTGACATATGTCACT, AGTGACATATGTCAAT

Regulated gene orthologs, most conserved first:
- COG2084 (3-hydroxyisobutyrate dehydrogenase and related beta-hydroxyacid dehydrogenases): 2 of 2 genomes (VAS14_03183, VSAL_I1304)
- VSAL_I1306 (Transcriptional regulator, GntR family): 2 of 2 genomes (VAS14_03178, VSAL_I1306)
- COG0730 (membrane protein): 1 of 2 genomes (VSAL_I1303)
